Reaction: Hydroiodic acid + 3,5-Diiodo-L-tyrosine <=> 3-Iodo-L-tyrosine + Iodine
KEGG reaction R03973

[Equation]
Hydroiodic acid + 3,5-Diiodo-L-tyrosine <=> 3-Iodo-L-tyrosine + Iodine

[Compounds]
- 3,5-Diiodo-L-tyrosine (C01060, C9H9I2NO3)
- Iodine (C01382, I2)
- 3-Iodo-L-tyrosine (C02515, C9H10INO3)
- Hydroiodic acid (C05590, HI)

[Substrate-product pairs]
- 3,5-Diiodo-L-tyrosine / 3-Iodo-L-tyrosine (RC00949)

[Pathways]
- Tyrosine metabolism (map00350)
- Metabolic pathways (map01100)

[Modules]
- Thyroid hormone biosynthesis, tyrosine => triiodothyronine/thyroxine (M00043)

[Enzymes]
- iodide peroxidase (EC 1.11.1.8)

[Orthologs]
- thyroid peroxidase (TPO, K00431): human TPO

[Comment]
- thyroid peroxidase, TPO
- reaction on thyroglobulin (see R08521)
